MNXR197998: S-adenosyl-L-methionine:demethylspheroidene O-methyltransferase

Reaction: S-adenosyl-L-homocysteine (MNXM1102167) + H(+) (MNXM1) + spheroidene (MNXM2433) = S-adenosyl-L-methionine (MNXM1363767) + demethylspheroidene (MNXM1371488)
Mass and charge balanced.
Compounds:
- S-adenosyl-L-homocysteine (MNXM1102167; chebi:57856), C14H20N6O5S, charge 0, SMILES NC1=NC=NC2=C1N=CN2[C@@H]1O[C@H](CSCC[C@H]([NH3+])C(=O)[O-])[C@@H](O)[C@H]1O
- H(+) (MNXM1; mnx:PROTON), H, charge 1, SMILES [H+]
- spheroidene (MNXM2433; chebi:35330), C41H60O, charge 0, SMILES COC(C)(C)C/C=C/C(C)=C/C=C/C(C)=C/C=C/C(C)=C/C=C/C=C(C)/C=C/C=C(\C)CC/C=C(\C)CCC=C(C)C
- S-adenosyl-L-methionine (MNXM1363767; chebi:59789), C15H23N6O5S, charge 1, SMILES C[S+](CC[C@H]([NH3+])C(=O)[O-])C[C@H]1O[C@@H](N2C=NC3=C2N=CN=C3N)[C@H](O)[C@@H]1O
- demethylspheroidene (MNXM1371488; chebi:62505), C40H58O, charge 0, SMILES CC(C)=CCC/C(C)=C/CC/C(C)=C/C=C/C(C)=C/C=C/C=C(C)/C=C/C=C(C)/C=C/C=C(C)/C=C/CC(C)(C)O
EC numbers: 2.1.1.210 (demethylspheroidene O-methyltransferase)

The same reaction in each source database:
- KEGG R07535 (S-adenosyl-L-methionine:demethylspheroidene O-methyltransferase): Demethylspheroidene + S-Adenosyl-L-methionine <=> Spheroidene + S-Adenosyl-L-homocysteine
- Rhea 30903: demethylspheroidene + S-adenosyl-L-methionine = spheroidene + S-adenosyl-L-homocysteine + H(+)
- ModelSEED rxn07366 (S-adenosyl-L-methionine:demethylspheroidene O-methyltransferase; 1-HO-carotenoid methylase; 1-hydroxycarotenoid O-methylase; 1-hydroxycarotenoid methylase; CrtF; R07535; demethylspheroidene O-methyltransferase): S-Adenosyl-L-methionine + Demethylspheroidene = S-Adenosyl-homocysteine + H+ + Spheroidene
